Glycolysis in Dictyoglomus turgidum (strain DSM 6724 / Z-1310)

Class: Carbohydrate degradation

Sub-pathway: D-glyceraldehyde 3-phosphate from glycerone phosphate
Step 1 of 1: Triosephosphate isomerase, gene tpiA (Dtur_1133), UniProt B8E2R2, EC 5.3.1.1
  D-glyceraldehyde 3-phosphate = dihydroxyacetone phosphate [RHEA:18585]
  Location: Cytoplasm
  Function: Involved in the gluconeogenesis. Catalyzes stereospecifically the conversion of dihydroxyacetone phosphate (DHAP) to D-glyceraldehyde-3-phosphate (G3P).
  Evidence for the pathway: by sequence model

Sub-pathway: pyruvate from D-glyceraldehyde 3-phosphate
Step 2 of 5: Phosphoglycerate kinase, gene pgk (Dtur_1131), UniProt B8E2D3, EC 2.7.2.3
  (2R)-3-phosphoglycerate + ATP = (2R)-3-phospho-glyceroyl phosphate + ADP [RHEA:14801]
  Location: Cytoplasm
  Evidence for the pathway: by sequence model
Step 4 of 5: Enolase, gene eno (Dtur_1424), UniProt B8E0W1, EC 4.2.1.11
  (2R)-2-phosphoglycerate = phosphoenolpyruvate + H2O [RHEA:10164]
  Cofactors: Mg(2+)
  Location: Cytoplasm. Secreted. Cell surface
  Evidence for the pathway: by sequence model
